L-tryptophan biosynthesis in Pyrobaculum arsenaticum (strain DSM 13514 / JCM 11321 / PZ6)

Class: Amino-acid biosynthesis

Sub-pathway: L-tryptophan from chorismate
Step 2 of 5: Anthranilate phosphoribosyltransferase, gene trpD (Pars_1419), UniProt A4WKR0, EC 2.4.2.18
  N-(5-phospho-beta-D-ribosyl)anthranilate + diphosphate = 5-phospho-alpha-D-ribose 1-diphosphate + anthranilate [RHEA:11768]
  Cofactors: Mg(2+)
  Evidence for the pathway: by sequence model
Step 3 of 5: N-(5'-phosphoribosyl)anthranilate isomerase, gene trpF (Pars_1415), UniProt A4WKQ6, EC 5.3.1.24
  N-(5-phospho-beta-D-ribosyl)anthranilate = 1-(2-carboxyphenylamino)-1-deoxy-D-ribulose 5-phosphate [RHEA:21540]
  Evidence for the pathway: by sequence model
Step 4 of 5: Indole-3-glycerol phosphate synthase, gene trpC (Pars_2240), UniProt A4WN19, EC 4.1.1.48
  1-(2-carboxyphenylamino)-1-deoxy-D-ribulose 5-phosphate + H(+) = (1S,2R)-1-C-(indol-3-yl)glycerol 3-phosphate + CO2 + H2O [RHEA:23476]
  Evidence for the pathway: by sequence model
Step 5 of 5: Tryptophan synthase beta chain, gene trpB (Pars_1418), UniProt A4WKQ9, EC 4.2.1.20
  (1S,2R)-1-C-(indol-3-yl)glycerol 3-phosphate + L-serine = D-glyceraldehyde 3-phosphate + L-tryptophan + H2O [RHEA:10532]
  Cofactors: pyridoxal 5'-phosphate
  Function: The beta subunit is responsible for the synthesis of L-tryptophan from indole and L-serine.
  Evidence for the pathway: by sequence model
